Automatic matches of the figure's words to Homo sapiens gene names (unchecked): ABCD3, ACOX1, ACAA1

Caption: Diagram illustrating the sources of sebacic acid. The left panel shows the major exogenous sources of sebacic acid, while the right panel illustrates the primary endogenous metabolic pathway for sebacic acid production, with decanoic acid serving as a key precursor. In addition, labels 1, 2, and 3 indicate the sequential metabolic sites through which the substances pass, together with the corresponding metabolic reactions occurring at each stage
Paper: Sebacic Acid: A Multifunctional Medium-Chain Dicarboxylic Acid in Metabolic Regulation and Tissue Regeneration. Luyao Qi, et al. Curr Issues Mol Biol. 2026 Jun;48(6). PMC13298602, F1
Pathway figure: Diagram illustrating the sources of sebacic acid
